Automatic matches of the figure's words to Homo sapiens gene names (unchecked): MTOR, CDK6, CDK4

Caption: PI3K-AKT-mTOR inhibitors and CDK4/6 inhibitors orchestrate multiple effects on immune cells in the tumor immune microenvironment. The blue frame represents the antitumor immunity induced by PI3K-AKT-mTOR inhibitors. p110α and mTOR inhibitors decrease the number of MDSCs in tumors. The immunosuppressive function of MDSCs can be limited by p110δ and AKT inhibitors. p110δ inhibitors and long-term inhibition of mTOR also weaken Treg function. Moreover, p110γ and mTOR inhibitors promote the conversion of macrophages and mononuclear cells towards M1 phenotype. The function of CD8+ T cells is also enhanced by p110α, p110γ and p110δ inhibitors. p110α inhibitors suppress CD4+ T cells polarization towards Tregs, while pan-PI3K and AKT inhibitors are capable of selectively suppressing Treg proliferation. Additionally, pan-PI3K and p110γ inhibitors promote the tumor infiltration of T cells and B cells. Increased NK infiltration in tumors is also elicited by pan-PI3K inhibitors. Moreover, the function of DCs treated with mTOR inhibitors is significantly improved. The inhibition of PI3K-AKT-mTOR pathway also suppresses PD-L1 expression in BC cells, undermining PD-L1- mediated immunoresistance. The pink frame represents the protumor immunity induced by PI3K-AKT-mTOR inhibitors. pan-PI3K, p110β and mTOR inhibitors damage host defense mediated by macrophages, and p110β inhibition suppresses the cytotoxic function of neutrophils. p110δ inactivation shows an adverse effect on T cells and B cells. mTOR inhibitors can also suppress the effector function of T cells and NK cells, as well as promote Treg polarization. CDK4/6 inhibitors mainly induce antitumor immunity by improving the immunogenicity of BC cells and the antigen-presenting ability of DCs and macrophages. The CD8+/Treg ratio is also increased within tumors after CDK4/6 inhibitor treatment. The elevated level of PD-L1 in BC cells and immune cells mediated by CDK4/6 inhibitors supports the combined usage of CDK4/6 inhibitors with immune checkpoint inhibitor
Paper: The immunomodulatory effects of endocrine therapy in breast cancer. Huanhuan Huang, et al. J Exp Clin Cancer Res. 2021;40:19. PMC7792133, Fig. 3
Pathway figure: PI3K-AKT-mTOR inhibitors and CDK4/6 inhibitors orchestrate multiple effects on immune cells in the tumor immune microenvironment
